TMEM9B-AS1 (Homo sapiens): relations recorded in Comparative Toxicogenomics Database

TMEM9B-AS1 is affected by N,N-diethyl-m-toluamide [PMID 28991164]; fipronil [PMID 28991164].